Glycine biosynthesis in Lactococcus lactis subsp. cremoris (strain SK11)

Class: Amino-acid biosynthesis

Sub-pathway: glycine from L-serine
Step 1 of 1: Serine hydroxymethyltransferase, gene glyA (LACR_0617), UniProt Q031D7, EC 2.1.2.1
  (6R)-5,10-methylene-5,6,7,8-tetrahydrofolate + glycine + H2O = (6S)-5,6,7,8-tetrahydrofolate + L-serine [RHEA:15481]
  Cofactors: pyridoxal 5'-phosphate
  Location: Cytoplasm
  Evidence for the pathway: by sequence model
